Pathway: lipid IV(A) biosynthesis
Organism: Chlorobaculum tepidum (strain ATCC 49652 / DSM 12025 / NBRC 103806 / TLS) (Chlorobium tepidum)

Class: Glycolipid biosynthesis

Sub-pathway: lipid IV(A) from (3R)-3-hydroxytetradecanoyl-[acyl-carrier-protein] and UDP-N-acetyl-alpha-D-glucosamine
Step 1 of 6: Acyl-[acyl-carrier-protein]--UDP-N-acetylglucosamine O-acyltransferase, gene lpxA (CT2008), UniProt Q8KAZ0, EC 2.3.1.129
  a (3R)-hydroxyacyl-[ACP] + UDP-N-acetyl-alpha-D-glucosamine = a UDP-3-O-[(3R)-3-hydroxyacyl]-N-acetyl-alpha-D-glucosamine + holo-[ACP] [RHEA:67812]
  Location: Cytoplasm
  Function: Involved in the biosynthesis of lipid A, a phosphorylated glycolipid that anchors the lipopolysaccharide to the outer membrane of the cell.
  Evidence for the pathway: by sequence model
Step 2 of 6: Bifunctional enzyme LpxC/FabZ, gene lpxC/fabZ (CT1662), UniProt Q8KBX0, EC 3.5.1.108, 4.2.1.59
  a UDP-3-O-[(3R)-3-hydroxyacyl]-N-acetyl-alpha-D-glucosamine + H2O = a UDP-3-O-[(3R)-3-hydroxyacyl]-alpha-D-glucosamine + acetate [RHEA:67816]
  a (3R)-hydroxyacyl-[ACP] = a (2E)-enoyl-[ACP] + H2O [RHEA:13097]
  Cofactors: Zn(2+)
  Location: Cytoplasm
  Function: Catalyzes the hydrolysis of UDP-3-O-myristoyl-N-acetylglucosamine to form UDP-3-O-myristoylglucosamine and acetate, the committed step in lipid A biosynthesis.
  Function: Involved in unsaturated fatty acids biosynthesis. Catalyzes the dehydration of short chain beta-hydroxyacyl-ACPs and long chain saturated and unsaturated beta-hydroxyacyl-ACPs.
Step 6 of 6: Tetraacyldisaccharide 4'-kinase, gene lpxK (CT1676), UniProt Q8KBV6, EC 2.7.1.130
  a lipid A disaccharide + ATP = a lipid IVA + ADP + H(+) [RHEA:67840]
  Evidence for the pathway: by sequence model
